EC 3.1.2.20: acyl-CoA hydrolase (BRENDA) (part 7 of 7)

Protein in Canis lupus familiaris: beagle [Yamada 1996]
Natural substrates and products in Canis lupus familiaris: palmitoyl-CoA + H2O -> CoA + palmitate [Yamada 1996]
Source tissue in Canis lupus familiaris: brain [Yamada 1996]

Protein in Xanthomonas campestris: studied in [Chin 2006]
Crystal structure in Xanthomonas campestris: hanging-drop vapor diffusion method at 20°C, 1.8 A resolution, the crystal structure adopts a unique tetramer of epsilongamma mode with extensive subunit H-bonding/salt bridge interactions [Chin 2006]
Names used in Xanthomonas campestris: acyl-CoA thioesterase [Chin 2006]

Protein in Streptomyces coelicolor A3(2): studied in [Kotowska 2002]
Substrates and products in Streptomyces coelicolor A3(2): acyl-CoA + H2O -> CoA + a carboxylate [Kotowska 2002]

Protein in Bacillus subtilis / Caenorhabditis elegans / Drosophila melanogaster / Helicobacter pylori: studied in [Poupon 1999]

Protein in Euglena gracilis Z: Z, dark-grown [Larson 1985]

Protein in Xanthomonas campestris XC229: studied in [Chin 2006]

References:
[Poupon 1999] Poupon, V.; Begue, B.; Gagnon, J.; Dautry-Varsat, A.; Cerf-Bensussan, N.; Benmerah, A. Molecular cloning and characterization of MT-ACT48, a novel mitochondrial acyl-CoA thioesterase (1999), J. Biol. Chem., 274, 19188-19194.
[Yamada 1996] Yamada, J.; Furihata, T.; Tamura, H.; Watanabe, T.; Suga, T. Long-chain acyl-CoA hydrolase from rat brain cytosol: purification, characterization, and immunohistochemical localization (1996), Arch. Biochem. Biophys., 326, 106-114.
[Larson 1985] Larson, J.D.; Kolattukudy, P.E. Isolation and characterization of an acyl-CoA thioesterase from dark-grown Euglena gracilis (1985), Arch. Biochem. Biophys., 237, 27-37.
[Kotowska 2002] Kotowska, M.; Pawlik, K.; Butler, A.R.; Cundliffe, E.; Takano, E.; Kuczek, K. Type II thioesterase from Streptomyces coelicolor A3(2) (2002), Microbiology, 148, 1777-1783.
[Chin 2006] Chin, K.; Chou, C.; Wang, A.H.; Chou, S. Crystal structure of a putative acyl-CoA thioesterase from Xanthomonas campestris (XC229) adopts a tetrameric hotdog fold of egamma mode (2006), Proteins Struct. Funct. Bioinform., 64, 823-826.